Tradd (MGI:MGI:109200)
GO-CAM causal activity model. Organism: Mus musculus.

Annotated activities:
- Tradd acts causally upstream of or within positive regulation of canonical NF-kappaB signal transduction [sequence orthology: PMID 31390091]
- Tradd acts causally upstream of or within positive regulation of interferon-beta production [sequence orthology: PMID 31390091]
- Tradd acts causally upstream of or within extrinsic apoptotic signaling pathway [genetic interaction: PMID 22089168]
- Tradd acts causally upstream of or within regulation of apoptotic process [automatically integrated combinatorial: PMID 12819136]
- Tradd acts causally upstream of or within apoptotic process [automatically integrated combinatorial: PMID 12819136]
- Tradd has protein binding; input Rfk [physical interaction: PMID 19641494]